Lipoprotein biosynthesis (N-acyl transfer) in Brucella melitensis biotype 1 (strain ATCC 23456 / CCUG 17765 / NCTC 10094 / 16M)

Class: Protein modification

Member: Apolipoprotein N-acyltransferase, gene lnt (BMEI1972), UniProt Q8YEA6, EC 2.3.1.269
  N-terminal S-1,2-diacyl-sn-glyceryl-L-cysteinyl-[lipoprotein] + a glycerophospholipid = N-acyl-S-1,2-diacyl-sn-glyceryl-L-cysteinyl-[lipoprotein] + a 2-acyl-sn-glycero-3-phospholipid + H(+) [RHEA:48228]
  Location: Cell inner membrane; Multi-pass membrane protein
  Evidence for the pathway: by sequence model
